# Pkdcc (protein kinase domain containing, cytoplasmic)

Organism: Mus musculus
Source: PhosphoSitePlus kinase-substrate dataset
Notation: residue and position, then seven residues on each side, with modifiable residues in lower case

Substrates (1):
- Pkdcc (protein kinase domain containing, cytoplasmic): Y148 AQYVGSGyTKAVYRV (in vivo, human kinase); S177 FSGHDLGsCVREFGA (in vivo, human kinase)
